MNXR192250: D-glucose-6-phosphate phosphate-lyase (2-deoxy-scyllo-inosose-forming)

Reaction: D-glucose 6-phosphate (MNXM1364111) = 2-deoxy-L-scyllo-inosose (MNXM4287) + phosphate (MNXM9)
Mass and charge balanced.
Compounds:
- D-glucose 6-phosphate (MNXM1364111; chebi:61548), C6H11O9P, charge -2, SMILES O=P([O-])([O-])OC[C@H]1OC(O)[C@H](O)[C@@H](O)[C@@H]1O
- 2-deoxy-L-scyllo-inosose (MNXM4287; chebi:64796), C6H10O5, charge 0, SMILES O=C1C[C@@H](O)[C@H](O)[C@@H](O)[C@@H]1O
- phosphate (MNXM9; chebi:43474), HO4P, charge -2, SMILES [H]OP(=O)([O-])[O-]
EC numbers: 4.2.3.-; 4.2.3.124 (2-deoxy-scyllo-inosose synthase)

The same reaction in each source database:
- KEGG R08617 (D-glucose-6-phosphate phosphate-lyase (2-deoxy-scyllo-inosose-forming)): D-Glucose 6-phosphate <=> 2-Deoxy-scyllo-inosose + Orthophosphate
- MetaCyc RXN-13116: D-glucopyranose 6-phosphate => 2-deoxy-L-scyllo-inosose + phosphate
- Rhea 33071: D-glucose 6-phosphate = 2-deoxy-L-scyllo-inosose + phosphate
- SABIO-RK 12961: D-Glucose 6-phosphate = Phosphate + 2-Deoxy-L-scyllo-inosose
- ModelSEED rxn14008 (D-glucose-6-phosphate phosphate-lyase (2-deoxy-scyllo-inosose-forming); 2-deoxy-scyllo-inosose synthase; D-glucose-6-phosphate phosphate-lyase(2-deoxy-scyllo-inosose-forming); R08617): D-glucose-6-phosphate = Phosphate + 2-Deoxyinosose
- ModelSEED rxn23398 (2-deoxy-scyllo-inosose synthase; D-glucose-6-phosphate phosphate-lyase (2-deoxy-scyllo-inosose-forming); D-glucose-6-phosphate phosphate-lyase(2-deoxy-scyllo-inosose-forming); RXN-13116.c): D-glucose-6-phosphate = Phosphate + 2-Deoxyinosose
